A compound

Properties:
Sequence: (Light chain) IVGGTNSSWG EWPWQVSLQV KLTAQRHLCG GSLIGHQWVL TAAHCFDGLP LQDVWRIYSG ILNLSDITKD TPFSQIKEII IHQNYKVSEG NHDIALIKLQ APLNYTEFQK PICLPSKGDT STIYTNCWVT GWGFSKEKGE IQNILQKVNI PLVTNEECQK RYQDYKITQR MVCAGYKEGG KDACKGDSGG PLVCKHNGMW RLVGITSWGE GCARREQPGV YTKVAEYMDW ILEKTQSSDG KAQMQSPA (Heavy chain) GCLTQLYENA FFRGGDVASM YTPNAQYCQM RCTFHPRCLL FSFLPASSIN DMEKRFGCFL KDSVTGTLPK VHRTGAVSGH SLKQCGHQIS ACHRDIYKGV DMRGVNFNVS KVSSVEECQK RCTNNIRCQF FSYATQTFHK AEYRNNCLLK YSPGGTPTAI KVLSNVESGF SLKPCALSEI GCHMNIFQHL AFSDVDVARV LTPDAFVCRT ICTYHPNCLF FTFYTNVWKI ESQRNVCLLK TSESGTPSSS TPQENTISGY SLLTCKRTLP EPCHSKIYPG VDFGGEELNV TFVKGVNVCQ ETCTKMIRCQ FFTYSLLPED CKEEKCKCFL RLSMDGSPTR IAYGTQGSSG YSLRLCNTGD NSVCTTKTST R (Disulfide bridge: L113-H364)
Type: Peptide
Organism: Homo sapiens

Pathways:
Complement and coagulation cascades (map04610)

Networks:
Complement cascade (nt06513)
Coagulation cascade (nt06514)

This compound is Plasma kallikrein.
KEGG compound C01715
Also called: PKa; Kininogenase; Kininogenin

Comment:
Kininogen catabolic enzyme
Plasma kallikrein [EC:3.4.21.34]

Cross-references:
PubChem: 4852
J-GLOBAL: J247.644D
